Equation: a 1-O-alkyl-sn-glycero-3-phosphocholine + an acyl-CoA = a 1-O-alkyl-2-acyl-sn-glycero-3-phosphocholine + CoA
Left side:
- a 1-O-alkyl-sn-glycero-3-phosphocholine [1-alkyl-sn-glycero-3-phosphocholine]: CHEBI:30909; formula C8H19NO6PR, charge 0; SMILES *OC[C@@H](O)COP(=O)([O-])OCC[N+](C)(C)C
- an acyl-CoA [acyl-CoA(4−)]: CHEBI:58342; formula C22H31N7O17P3SR, charge -4; SMILES [1*]C(=O)SCCNC(=O)CCNC(=O)[C@H](O)C(C)(C)COP(=O)([O-])OP(=O)([O-])OC[C@H]1O[C@@H](n2cnc3c(N)ncnc32)[C@H](O)[C@@H]1OP(=O)([O-])[O-]
Right side:
- a 1-O-alkyl-2-acyl-sn-glycero-3-phosphocholine [2-acyl-1-alkyl-sn-glycero-3-phosphocholine]: CHEBI:36702; formula C9H18NO7PR2, charge 0; SMILES *C(=O)O[C@H](CO[1*])COP(=O)([O-])OCC[N+](C)(C)C
- CoA [coenzyme A(4−)]: CHEBI:57287; formula C21H32N7O16P3S, charge -4; SMILES CC(C)(COP(=O)([O-])OP(=O)([O-])OC[C@H]1O[C@@H](n2cnc3c(N)ncnc32)[C@H](O)[C@@H]1OP(=O)([O-])[O-])[C@@H](O)C(=O)NCCC(=O)NCCS
Reaction SMILES (left to right): *OC[C@@H](O)COP(=O)([O-])OCC[N+](C)(C)C.[1*]C(=O)SCCNC(=O)CCNC(=O)[C@H](O)C(C)(C)COP(=O)([O-])OP(=O)([O-])OC[C@H]1O[C@@H](N2C=NC3=C2N=CN=C3N)[C@H](O)[C@@H]1OP(=O)([O-])[O-]>>*C(=O)O[C@H](CO[1*])COP(=O)([O-])OCC[N+](C)(C)C.CC(C)(COP(=O)([O-])OP(=O)([O-])OC[C@H]1O[C@@H](N2C=NC3=C2N=CN=C3N)[C@H](O)[C@@H]1OP(=O)([O-])[O-])[C@@H](O)C(=O)NCCC(=O)NCCS
Status: approved, chemically balanced.
General form of 5 reaction(s):
- a 1-O-alkyl-sn-glycero-3-phosphocholine + acetyl-CoA = a 1-O-alkyl-2-acetyl-sn-glycero-3-phosphocholine + CoA (RHEA:18461)
- a 1-O-alkyl-sn-glycero-3-phosphocholine + (5Z,8Z,11Z,14Z)-eicosatetraenoyl-CoA = a 1-alkyl-2-(5Z,8Z,11Z,14Z)-eicosatetraenoyl-sn-glycero-3-phosphocholine + CoA (RHEA:37715)
- 1-O-hexadecyl-sn-glycero-3-phosphocholine + (9Z)-octadecenoyl-CoA = 1-O-hexadecyl-2-(9Z)-octadecenoyl-sn-glycero-3-phosphocholine + CoA (RHEA:37783)
- 1-O-hexadecyl-sn-glycero-3-phosphocholine + hexadecanoyl-CoA = 1-O-hexadecyl-2-hexadecanoyl-sn-glycero-3-phosphocholine + CoA (RHEA:37811)
- 1-O-octadecyl-sn-glycero-3-phosphocholine + hexadecanoyl-CoA = 1-O-octadecyl-2-hexadecanoyl-sn-glycero-3-phosphocholine + CoA (RHEA:37839)

Enzymes curated in Swiss-Prot (2 proteins, 2 organisms):
- Homo sapiens (Human): LPCAT4 (Q643R3; physiological direction left-to-right; experimental; PMID:18458083)
- Mus musculus (Mouse): Lpcat4 (Q6NVG1; physiological direction left-to-right; by similarity)

Literature: PMID:5488773, PMID:4644313

Enzyme classification: EC 2.3.1.63, 1-alkylglycerophosphocholine O-acyltransferase
Gene Ontology function: GO:0047191 1-alkylglycerophosphocholine O-acyltransferase activity
Cross-references: MetaCyc 2.3.1.63-RXN; KEGG R03438
Rhea entry RHEA:23992.
